Molecular Mechanisms of Cadmium-Induced Apoptosis in Fish Cells: A Review
Molecular Mechanisms of Cadmium-Induced Apoptosis in Fish Cells: A Review. Yun Dai, et al. Int J Mol Sci. 2026 May;27(9). PMC13164251, F8

Interaction network of the three major pathways in cadmium (Cd2+)-induced apoptosis in fish cells

Possible Homo sapiens genes, matched automatically to the figure's text: CD2, FAS, ATF6, BID, BAX
